# Flavodoxin semiquinone
KEGG compound C05199

## Reactions
* S-Adenosyl-L-methionine + Dihydroflavodoxin + Protein glycine <=> 5'-Deoxyadenosine + L-Methionine + Flavodoxin semiquinone + Protein glycin-2-yl radical (R04710, EC 1.97.1.4)

## Cross-references
* PubChem: 7604
